References for The Endoplasmic Reticulum Membrane Protein Insertion Complex (EMC) Family (TC 3.A.27)

Bai, L. and H. Li. (2022). Cryo-EM structures of the endoplasmic reticulum membrane complex. FEBS J. 289: 102-112.
Bai, L., Q. You, X. Feng, A. Kovach, and H. Li. (2020). Structure of the ER membrane complex, a transmembrane-domain insertase. Nature. [Epub: Ahead of Print]
Chitwood, P.J. and R.S. Hegde. (2019). The Role of EMC during Membrane Protein Biogenesis. Trends Cell Biol. 29: 371-384.
Chitwood, P.J., S. Juszkiewicz, A. Guna, S. Shao, and R.S. Hegde. (2018). EMC Is Required to Initiate Accurate Membrane Protein Topogenesis. Cell 175: 1507-1519.e16.
Christianson, J.C., J.A. Olzmann, T.A. Shaler, M.E. Sowa, E.J. Bennett, C.M. Richter, R.E. Tyler, E.J. Greenblatt, J.W. Harper, and R.R. Kopito. (2011). Defining human ERAD networks through an integrative mapping strategy. Nat. Cell Biol. 14: 93-105.
Coukos, R., D. Yao, M.I. Sanchez, E.T. Strand, M.E. Olive, N.D. Udeshi, J.S. Weissman, S.A. Carr, M.C. Bassik, and A.Y. Ting. (2021). An engineered transcriptional reporter of protein localization identifies regulators of mitochondrial and ER membrane protein trafficking in high-throughput CRISPRi screens. Elife 10:.
Guna, A., M. Hazu, G. Pinton Tomaleri, and R.M. Voorhees. (2022). A TAle of Two Pathways: Tail-Anchored Protein Insertion at the Endoplasmic Reticulum. Cold Spring Harb Perspect Biol. [Epub: Ahead of Print]
Guna, A., N. Volkmar, J.C. Christianson, and R.S. Hegde. (2018). The ER membrane protein complex is a transmembrane domain insertase. Science 359: 470-473.
Harris, N.J., E. Reading, and P.J. Booth. (2022). Cell-Free Synthesis Strategies to Probe Co-translational Folding of Proteins Within Lipid Membranes. Methods Mol Biol 2433: 273-292.
Hegde, R.S. (2022). The Function, Structure, and Origins of the ER Membrane Protein Complex. Annu. Rev. Biochem. 91: 651-678.
Hiramatsu, N., T. Tago, T. Satoh, and A.K. Satoh. (2019). ER membrane protein complex is required for the insertions of late-synthesized transmembrane helices of Rh1 in photoreceptors. Mol. Biol. Cell mbcE19080434. [Epub: Ahead of Print]
Jonikas, M.C., S.R. Collins, V. Denic, E. Oh, E.M. Quan, V. Schmid, J. Weibezahn, B. Schwappach, P. Walter, J.S. Weissman, and M. Schuldiner. (2009). Comprehensive characterization of genes required for protein folding in the endoplasmic reticulum. Science 323: 1693-1697.
Leznicki, P., H.O. Schneider, J.V. Harvey, W.Q. Shi, and S. High. (2022). Co-translational biogenesis of lipid droplet integral membrane proteins. J Cell Sci 135:.
Li, Y.P., R.J. Shen, Y.M. Cheng, Q. Zhao, K. Jin, Z.B. Jin, and S. Zhang. (2023). Exome sequencing in retinal dystrophy patients reveals a novel candidate gene ER membrane protein complex subunit 3. Heliyon 9: e20146.
Marquez, J., J. Criscione, R.M. Charney, M.S. Prasad, W.Y. Hwang, E.K. Mis, M.I. García-Castro, and M.K. Khokha. (2020). Disrupted ER membrane protein complex-mediated topogenesis drives congenital neural crest defects. J Clin Invest. [Epub: Ahead of Print]
O''Donnell, J.P., B.P. Phillips, Y. Yagita, S. Juszkiewicz, A. Wagner, D. Malinverni, R.J. Keenan, E.A. Miller, and R.S. Hegde. (2020). The architecture of EMC reveals a path for membrane protein insertion. Elife 9:.
O''Keefe, S., G. Zong, K.B. Duah, L.E. Andrews, W.Q. Shi, and S. High. (2021). An alternative pathway for membrane protein biogenesis at the endoplasmic reticulum. Commun Biol 4: 828.
Pleiner, T., G.P. Tomaleri, K. Januszyk, A.J. Inglis, M. Hazu, and R.M. Voorhees. (2020). Structural basis for membrane insertion by the human ER membrane protein complex. Science 369: 433-436.
Sinning, I. and M.A. McDowell. (2022). Cryo-EM insights into tail-anchored membrane protein biogenesis in eukaryotes. Curr. Opin. Struct. Biol. 75: 102428.
Tian, S., Q. Wu, B. Zhou, M.Y. Choi, B. Ding, W. Yang, and M. Dong. (2019). Proteomic Analysis Identifies Membrane Proteins Dependent on the ER Membrane Protein Complex. Cell Rep 28: 2517-2526.e5.
Volkmar, N. and J.C. Christianson. (2020). Squaring the EMC - how promoting membrane protein biogenesis impacts cellular functions and organismal homeostasis. J Cell Sci 133:.
Wang, F., C. Chan, N.R. Weir, and V. Denic. (2014). The Get1/2 transmembrane complex is an endoplasmic-reticulum membrane protein insertase. Nature 512: 441-444.
Wu, H. and R.S. Hegde. (2023). Mechanism of signal-anchor triage during early steps of membrane protein insertion. Mol. Cell. [Epub: Ahead of Print]
Wu, H., L. Smalinskaitė, and R.S. Hegde. (2023). EMC rectifies the topology of multipass membrane proteins. Nat Struct Mol Biol. [Epub: Ahead of Print]